Relations of Homo sapiens INAFM2 in Comparative Toxicogenomics Database, through Pathway Commons
Pathway Commons computed the links between genes from records about chemicals. Many just mean that two genes share a chemical or a treatment in the cited papers.

INAFM2 has its expression controlled by NOG [PMID 27188386].
INAFM2 is affected by Lactic Acid [PMID 30851411]; N(alpha)-methyl-L-tryptophan [PMID 31054353]; bisphenol A [PMID 27685785]; dorsomorphin [PMID 27188386]; doxorubicin [PMID 29803840]; phenylmercury acetate [PMID 26272509, 27188386]; trichostatin A [PMID 26272509]; triclosan [PMID 30510588]; valproic acid [PMID 25979313, 26272509, 27188386, 29154799].